Pathway: Alkaloid biosynthesis
Organism: Aspergillus versicolor

Class: Alkaloid biosynthesis

Member: Deoxybrevianamide E synthase, gene brePT, UniProt I4AY86, EC 2.5.1.109
  brevianamide F + dimethylallyl diphosphate => deoxybrevianamide E + diphosphate [RHEA:35943] PMID:22660767
  Evidence for the pathway: experimental (PMID:22660767)
Member: Notoamide E oxidase notB', gene notB', UniProt L7WME6, EC 1.14.13.-
  notoamide E + NADPH + O2 + H(+) => notoamide C + NADP(+) + H2O [RHEA:62348]
  notoamide E + NADPH + O2 + H(+) => notoamide D + NADP(+) + H2O [RHEA:62352]
  Cofactors: FAD
  Location: Membrane; Single-pass membrane protein
  Evidence for the pathway: by similarity
Member: 6-Hydroxy-7-prenyldeoxybrevianamide E synthase notC', gene notC', UniProt L7WRX9, EC 2.5.1.-
  6-hydroxydeoxybrevianamide E + dimethylallyl diphosphate => notoamide S + diphosphate [RHEA:62344]
  Function: Prenyltransferase; part of the gene cluster that mediates the biosynthesis of notoamide, a fungal indole alkaloid that belongs to a family of natural products containing a characteristic bicyclo[2.2.2]diazaoctane core (PubMed:23213353). The first step of notoamide biosynthesis involves coupling of L-proline and L-tryptophan by the bimodular NRPS notE', to produce cyclo-L-tryptophan-L-proline called brevianamide F (Probable). The reverse prenyltransferase notF' then acts as a deoxybrevianamide E synthase and converts brevianamide F to deoxybrevianamide E via reverse prenylation at C-2 of the indole ring leading to the bicyclo[2.2.2]diazaoctane core (Probable) (PubMed:22660767). Deoxybrevianamide E is further hydroxylated at C-6 of the indole ring, likely catalyzed by the cytochrome P450 monooxygenase notG', to yield 6-hydroxy-deoxybrevianamide E (Probable). 6-hydroxy-deoxybrevianamide E is a specific substrate of the prenyltransferase notC' for normal prenylation at C-7 to produce 6-hydroxy-7-prenyl-deoxybrevianamide, also called notoamide S (Probable). As the proposed pivotal branching point in notoamide biosynthesis, notoamide S can be diverted to notoamide E through an oxidative pyran ring closure putatively catalyzed by either notH' cytochrome P450 monooxygenase or the notD' FAD-linked oxidoreductase (Probable). This step would be followed by an indole 2,3-epoxidation-initiated pinacol-like rearrangement catalyzed by the notB' FAD-dependent monooxygenase leading to the formation of notoamide C and notoamide D (Probable). On the other hand notoamide S is converted to notoamide T by notH' (or notD'), a bifunctional oxidase that also functions as the intramolecular Diels-Alderase responsible for generation of (-)-notoamide T (Probable). To generate antipodal (+)-notoaminide T, notH (or notD) in Aspergillus strain MF297-2 is expected to catalyze a Diels-Alder reaction leading to the opposite stereochemistry (Probable). The remaining oxidoreductase notD' (or notH') likely catalyzes the oxidative pyran ring formation to yield (-)-stephacidin A (Probable). The FAD-dependent monooxygenase notI' is highly similar to notB' and is predicted to catalyze a similar conversion from (-)-stephacidin A to (+)-notoamide B via the 2,3-epoxidation of (-)-stephacidin A followed by a pinacol-type rearrangement (Probable). Finally, it remains unclear which enzyme could be responsible for the final hydroxylation steps leading to notoamide A and sclerotiamide (Probable).
  Evidence for the pathway: by similarity
Member: FAD-linked oxidoreductase notD', gene notD', UniProt L7WR40, EC 1.-.-.-
  Cofactors: FAD
  Function: FAD-linked oxidoreductase; part of the gene cluster that mediates the biosynthesis of notoamide, a fungal indole alkaloid that belongs to a family of natural products containing a characteristic bicyclo[2.2.2]diazaoctane core (PubMed:23213353). The first step of notoamide biosynthesis involves coupling of L-proline and L-tryptophan by the bimodular NRPS notE', to produce cyclo-L-tryptophan-L-proline called brevianamide F (Probable). The reverse prenyltransferase notF' then acts as a deoxybrevianamide E synthase and converts brevianamide F to deoxybrevianamide E via reverse prenylation at C-2 of the indole ring leading to the bicyclo[2.2.2]diazaoctane core (Probable) (PubMed:22660767). Deoxybrevianamide E is further hydroxylated at C-6 of the indole ring, likely catalyzed by the cytochrome P450 monooxygenase notG', to yield 6-hydroxy-deoxybrevianamide E (Probable). 6-hydroxy-deoxybrevianamide E is a specific substrate of the prenyltransferase notC' for normal prenylation at C-7 to produce 6-hydroxy-7-prenyl-deoxybrevianamide, also called notoamide S (Probable). As the proposed pivotal branching point in notoamide biosynthesis, notoamide S can be diverted to notoamide E through an oxidative pyran ring closure putatively catalyzed by either notH' cytochrome P450 monooxygenase or the notD' FAD-linked oxidoreductase (Probable). This step would be followed by an indole 2,3-epoxidation-initiated pinacol-like rearrangement catalyzed by the notB' FAD-dependent monooxygenase leading to the formation of notoamide C and notoamide D (Probable). On the other hand notoamide S is converted to notoamide T by notH' (or notD'), a bifunctional oxidase that also functions as the intramolecular Diels-Alderase responsible for generation of (-)-notoamide T (Probable). To generate antipodal (+)-notoaminide T, notH (or notD) in Aspergillus strain MF297-2 is expected to catalyze a Diels-Alder reaction leading to the opposite stereochemistry (Probable). The remaining oxidoreductase notD' (or notH') likely catalyzes the oxidative pyran ring formation to yield (-)-stephacidin A (Probable). The FAD-dependent monooxygenase notI' is highly similar to notB' and is predicted to catalyze a similar conversion from (-)-stephacidin A to (+)-notoamide B via the 2,3-epoxidation of (-)-stephacidin A followed by a pinacol-type rearrangement (Probable). Finally, it remains unclear which enzyme could be responsible for the final hydroxylation steps leading to notoamide A and sclerotiamide (Probable).
  Evidence for the pathway: curator inference (PMID:23213353)
Member: Nonribisomal peptide synthetase notE', gene notE', UniProt L7WU80, EC 6.3.1.-
  L-proline + L-tryptophan + 2 ATP => brevianamide F + 2 AMP + 2 diphosphate + 2 H(+) [RHEA:35935] PMID:23213353
  Evidence for the pathway: curator inference (PMID:23213353)
Member: Cytochrome P450 monooxygenase notG', gene notG', UniProt L7WME9, EC 1.-.-.-
  Cofactors: heme
  Location: Membrane; Multi-pass membrane protein
  Function: Cytochrome P450 monooxygenase; part of the gene cluster that mediates the biosynthesis of notoamide, a fungal indole alkaloid that belongs to a family of natural products containing a characteristic bicyclo[2.2.2]diazaoctane core (PubMed:23213353). The first step of notoamide biosynthesis involves coupling of L-proline and L-tryptophan by the bimodular NRPS notE', to produce cyclo-L-tryptophan-L-proline called brevianamide F (Probable). The reverse prenyltransferase notF' then acts as a deoxybrevianamide E synthase and converts brevianamide F to deoxybrevianamide E via reverse prenylation at C-2 of the indole ring leading to the bicyclo[2.2.2]diazaoctane core (Probable) (PubMed:22660767). Deoxybrevianamide E is further hydroxylated at C-6 of the indole ring, likely catalyzed by the cytochrome P450 monooxygenase notG', to yield 6-hydroxy-deoxybrevianamide E (Probable). 6-hydroxy-deoxybrevianamide E is a specific substrate of the prenyltransferase notC' for normal prenylation at C-7 to produce 6-hydroxy-7-prenyl-deoxybrevianamide, also called notoamide S (Probable). As the proposed pivotal branching point in notoamide biosynthesis, notoamide S can be diverted to notoamide E through an oxidative pyran ring closure putatively catalyzed by either notH' cytochrome P450 monooxygenase or the notD' FAD-linked oxidoreductase (Probable). This step would be followed by an indole 2,3-epoxidation-initiated pinacol-like rearrangement catalyzed by the notB' FAD-dependent monooxygenase leading to the formation of notoamide C and notoamide D (Probable). On the other hand notoamide S is converted to notoamide T by notH' (or notD'), a bifunctional oxidase that also functions as the intramolecular Diels-Alderase responsible for generation of (-)-notoamide T (Probable). To generate antipodal (+)-notoaminide T, notH (or notD) in Aspergillus strain MF297-2 is expected to catalyze a Diels-Alder reaction leading to the opposite stereochemistry (Probable). The remaining oxidoreductase notD' (or notH') likely catalyzes the oxidative pyran ring formation to yield (-)-stephacidin A (Probable). The FAD-dependent monooxygenase notI' is highly similar to notB' and is predicted to catalyze a similar conversion from (-)-stephacidin A to (+)-notoamide B via the 2,3-epoxidation of (-)-stephacidin A followed by a pinacol-type rearrangement (Probable). Finally, it remains unclear which enzyme could be responsible for the final hydroxylation steps leading to notoamide A and sclerotiamide (Probable).
  Evidence for the pathway: curator inference (PMID:23213353)
Member: Cytochrome P450 monooxygenase notH', gene notH', UniProt L7WRY5, EC 1.-.-.-
  Cofactors: heme
  Location: Membrane; Single-pass membrane protein
  Function: Cytochrome P450 monooxygenase; part of the gene cluster that mediates the biosynthesis of notoamide, a fungal indole alkaloid that belongs to a family of natural products containing a characteristic bicyclo[2.2.2]diazaoctane core (PubMed:23213353). The first step of notoamide biosynthesis involves coupling of L-proline and L-tryptophan by the bimodular NRPS notE', to produce cyclo-L-tryptophan-L-proline called brevianamide F (Probable). The reverse prenyltransferase notF' then acts as a deoxybrevianamide E synthase and converts brevianamide F to deoxybrevianamide E via reverse prenylation at C-2 of the indole ring leading to the bicyclo[2.2.2]diazaoctane core (Probable) (PubMed:22660767). Deoxybrevianamide E is further hydroxylated at C-6 of the indole ring, likely catalyzed by the cytochrome P450 monooxygenase notG', to yield 6-hydroxy-deoxybrevianamide E (Probable). 6-hydroxy-deoxybrevianamide E is a specific substrate of the prenyltransferase notC' for normal prenylation at C-7 to produce 6-hydroxy-7-prenyl-deoxybrevianamide, also called notoamide S (Probable). As the proposed pivotal branching point in notoamide biosynthesis, notoamide S can be diverted to notoamide E through an oxidative pyran ring closure putatively catalyzed by either notH' cytochrome P450 monooxygenase or the notD' FAD-linked oxidoreductase (Probable). This step would be followed by an indole 2,3-epoxidation-initiated pinacol-like rearrangement catalyzed by the notB' FAD-dependent monooxygenase leading to the formation of notoamide C and notoamide D (Probable). On the other hand notoamide S is converted to notoamide T by notH' (or notD'), a bifunctional oxidase that also functions as the intramolecular Diels-Alderase responsible for generation of (-)-notoamide T (Probable). To generate antipodal (+)-notoaminide T, notH (or notD) in Aspergillus strain MF297-2 is expected to catalyze a Diels-Alder reaction leading to the opposite stereochemistry (Probable). The remaining oxidoreductase notD' (or notH') likely catalyzes the oxidative pyran ring formation to yield (-)-stephacidin A (Probable). The FAD-dependent monooxygenase notI' is highly similar to notB' and is predicted to catalyze a similar conversion from (-)-stephacidin A to (+)-notoamide B via the 2,3-epoxidation of (-)-stephacidin A followed by a pinacol-type rearrangement (Probable). Finally, it remains unclear which enzyme could be responsible for the final hydroxylation steps leading to notoamide A and sclerotiamide (Probable).
  Evidence for the pathway: curator inference (PMID:23213353)
Member: FAD-dependent monooxygenase notI', gene notI', UniProt L7WR46, EC 1.-.-.-
  Cofactors: FAD
  Function: FAD-dependent monooxygenase; part of the gene cluster that mediates the biosynthesis of notoamide, a fungal indole alkaloid that belongs to a family of natural products containing a characteristic bicyclo[2.2.2]diazaoctane core (PubMed:23213353). The first step of notoamide biosynthesis involves coupling of L-proline and L-tryptophan by the bimodular NRPS notE', to produce cyclo-L-tryptophan-L-proline called brevianamide F (Probable). The reverse prenyltransferase notF' then acts as a deoxybrevianamide E synthase and converts brevianamide F to deoxybrevianamide E via reverse prenylation at C-2 of the indole ring leading to the bicyclo[2.2.2]diazaoctane core (Probable) (PubMed:22660767). Deoxybrevianamide E is further hydroxylated at C-6 of the indole ring, likely catalyzed by the cytochrome P450 monooxygenase notG', to yield 6-hydroxy-deoxybrevianamide E (Probable). 6-hydroxy-deoxybrevianamide E is a specific substrate of the prenyltransferase notC' for normal prenylation at C-7 to produce 6-hydroxy-7-prenyl-deoxybrevianamide, also called notoamide S (Probable). As the proposed pivotal branching point in notoamide biosynthesis, notoamide S can be diverted to notoamide E through an oxidative pyran ring closure putatively catalyzed by either notH' cytochrome P450 monooxygenase or the notD' FAD-linked oxidoreductase (Probable). This step would be followed by an indole 2,3-epoxidation-initiated pinacol-like rearrangement catalyzed by the notB' FAD-dependent monooxygenase leading to the formation of notoamide C and notoamide D (Probable). On the other hand notoamide S is converted to notoamide T by notH' (or notD'), a bifunctional oxidase that also functions as the intramolecular Diels-Alderase responsible for generation of (-)-notoamide T (Probable). To generate antipodal (+)-notoaminide T, notH (or notD) in Aspergillus strain MF297-2 is expected to catalyze a Diels-Alder reaction leading to the opposite stereochemistry (Probable). The remaining oxidoreductase notD' (or notH') likely catalyzes the oxidative pyran ring formation to yield (-)-stephacidin A (Probable). The FAD-dependent monooxygenase notI' is highly similar to notB' and is predicted to catalyze a similar conversion from (-)-stephacidin A to (+)-notoamide B via the 2,3-epoxidation of (-)-stephacidin A followed by a pinacol-type rearrangement (Probable). Finally, it remains unclear which enzyme could be responsible for the final hydroxylation steps leading to notoamide A and sclerotiamide (Probable).
  Evidence for the pathway: curator inference (PMID:23213353)
